Selenocysteinyl-tRNA(Sec) biosynthesis in Fusobacterium nucleatum subsp. nucleatum (strain ATCC 25586 / DSM 15643 / BCRC 10681 / CIP 101130 / JCM 8532 / KCTC 2640 / LMG 13131 / VPI 4355)

Class: Aminoacyl-tRNA biosynthesis

Sub-pathway: L-seryl-tRNA(Sec) from L-serine and tRNA(Sec)
Step 1 of 1: Serine--tRNA ligase, gene serS (FN0110), UniProt Q8RH11, EC 6.1.1.11
  tRNA(Ser) + L-serine + ATP = L-seryl-tRNA(Ser) + AMP + diphosphate + H(+) [RHEA:12292]
  tRNA(Sec) + L-serine + ATP = L-seryl-tRNA(Sec) + AMP + diphosphate + H(+) [RHEA:42580]
  Location: Cytoplasm
  Function: Catalyzes the attachment of serine to tRNA(Ser). Is also able to aminoacylate tRNA(Sec) with serine, to form the misacylated tRNA L-seryl-tRNA(Sec), which will be further converted into selenocysteinyl-tRNA(Sec).
  Evidence for the pathway: by sequence model
